RHEA:71963: (R)-2-hydroxyglutarate(out) + 3 Na(+)(out) = (R)-2-hydroxyglutarate(in) + 3 Na(+)(in)

Left side:
- (R)-2-hydroxyglutarate [(R)-2-hydroxyglutarate(2−)] (outside): CHEBI:15801; formula C5H6O5, charge -2; SMILES O=C([O-])CC[C@@H](O)C(=O)[O-]
- 3 x Na(+) [sodium(1+)] (outside): CHEBI:29101; formula Na, charge 1; SMILES [Na+]
Right side:
- (R)-2-hydroxyglutarate [(R)-2-hydroxyglutarate(2−)] (inside): CHEBI:15801; formula C5H6O5, charge -2; SMILES O=C([O-])CC[C@@H](O)C(=O)[O-]
- 3 x Na(+) [sodium(1+)] (inside): CHEBI:29101; formula Na, charge 1; SMILES [Na+]
Reaction SMILES (left to right): O=C([O-])CC[C@@H](O)C(=O)[O-].[Na+].[Na+].[Na+]>>O=C([O-])CC[C@@H](O)C(=O)[O-].[Na+].[Na+].[Na+]
Status: approved, transport across a membrane, chemically balanced.

Literature: PMID:18365245
